BioModels BIOMD0000000810: Ganguli2018-immuno regulatory mechanisms in tumor microenvironment

Publication: PMID 30183728
Annotated as: GO:0002837, DOID:162, NCIT:C15262, EFO:0000311, NCIT:C19045, DOID:1612

This model describes the concept of Cancer Stem Cells(CSC) differentiation and tumor-immune interaction into a generic model that has been validated with known experimental data. Created by COPASI 4.24(Build197) Abstract: The tumor microenvironment comprising of the immune cells and cytokines acts as the 'soil' that nourishes a developing tumor. Lack of a comprehensive study of the interactions of this tumor microenvironment with the heterogeneous sub-population of tumor cells that arise from the differentiation of Cancer Stem Cells (CSC), i.e. the 'seed', has limited our understanding of the development of drug resistance and treatment failures in Cancer. Based on this seed and soil hypothesis, for the very first time, we have captured the concept of CSC differentiation and tumor-immune interaction into a generic model that has been validated with known experimental data. Using this model we report that as the CSC differentiation shifts from symmetric to asymmetric pattern, resistant cancer cells start accumulating in the tumor that makes it refractory to therapeutic interventions. Model analyses unveiled the presence of feedback loops that establish the dual role of M2 macrophages in regulating tumor proliferation. The study further revealed oscillations in the tumor sub-populations in the presence of TH1 derived IFN-γ that eliminates CSC; and the role of IL10 feedback in the regulation of TH1/TH2 ratio. These analyses expose important observations that are indicative of Cancer prognosis. Further, the model has been used for testing known treatment protocols to explore the reasons of failure of conventional treatment strategies and propose an improvised protocol that shows promising results in suppressing the proliferation of all the cellular sub-populations of the tumor and restoring a healthy TH1/TH2 ratio that assures better Cancer remission.

Compartments: compartment (size 1) NCIT:C13413

Species
- Cancer Stem Cells S: symbol Cancer_Stem_Cells_S; initial 1; NCIT:C68706
- Cancer Cells C: symbol Cancer_Cells_C; initial 0; NCIT:C12917
- Resistant Stem Cells S_R: symbol Resistant_Stem_Cells_S_R; initial 0; NCIT:C102626; NCIT:C68706
- Resistant Cancer Cells C_R: symbol Resistant_Cancer_Cells_C_R; initial 0; NCIT:C12917; NCIT:C102626
- M1-Tumor Associated Macrophages: symbol M1_Tumor_Associated_Macrophages; initial 85000; NCIT:C116387; NCIT:C156004
- M2-Tumor Associated Macrophages: symbol M2_Tumor_Associated_Macrophages; initial 15000; NCIT:C123783; NCIT:C116387
- Type I T-helper Cell T_H1: symbol Type_I_T_helper_Cell_T_H1; initial 71000; FMA:84382; GO:0045063
- Type II T-helper cells T_H2: symbol Type_II_T_helper_cells_T_H2; initial 12000; GO:0045064; FMA:84385
- Cytotoxic T-Cells T_C: symbol Cytotoxic_T_Cells_T_C; initial 56000; NCIT:C104174
- Regulatory T-Cells T_reg: symbol Regulatory_T_Cells_T_reg; initial 8000; NCIT:C104174
- Interferon_gamma: initial 0.12; NCIT:C20496; NCIT:C20464
- Cytokine IL10: symbol Cytokine_IL10; initial 0.0085; NCIT:C20464; NCIT:C20512
- Cytokine IL2: symbol Cytokine_IL2; initial 0.0094; NCIT:C20464; NCIT:C20507
- 100000*SR: symbol _100000_SR; initial 0; fixed

Reactions
1. growth of Cancer Stem Cells S: (nothing) => Cancer Stem Cells S
   rate = compartment * Function_for_Growth_of_S(gamma_S, p_1, p_2, Cancer_Stem_Cells_S)
   GO:0040007
2. natural death of Cancer Stem Cells S: Cancer Stem Cells S => (nothing)
   rate = compartment * Function_for_natural_death_of_S(delta_S, Cancer_Stem_Cells_S)
3. mutation of Cancer Stem Cells S: Cancer Stem Cells S => Resistant Stem Cells S_R
   rate = compartment * Function_for_mutation_of_S(gamma_S, m_S, p_1, p_2, Cancer_Stem_Cells_S)
4. asymmetric differentiation of Cancer Stem Cells S: Cancer Stem Cells S => Cancer Stem Cells S + Cancer Cells C
   rate = compartment * Function_for_asymmetric_differentiation_of_S(gamma_S, p_1, Cancer_Stem_Cells_S)
   GO:0098722
5. symmetric differentiation of Cancer Stem Cells S: Cancer Stem Cells S => Cancer Cells C
   rate = compartment * Function_for_symmetric_differentiation_of_S(p_2, gamma_S, Cancer_Stem_Cells_S)
   GO:0098724
6. growth of Resistant Stem Cells SR: (nothing) => Resistant Stem Cells S_R
   rate = compartment * Function_for_growth_of_SR(gamma_S, p_1, p_2, Resistant_Stem_Cells_S_R)
   GO:0040007
7. natural death of Resistant Stem Cells SR: Resistant Stem Cells S_R => (nothing)
   rate = compartment * Function_for_natural_death_of_SR(delta_S, Resistant_Stem_Cells_S_R)
8. asymmetric differentiation of Resistant Stem Cells SR: Resistant Stem Cells S_R => Resistant Stem Cells S_R + Resistant Cancer Cells C_R
   rate = compartment * Function_for_asymmetric_differentiation_of_SR(p_1, gamma_S, Resistant_Stem_Cells_S_R)
   GO:0098722
9. symmetric differentiation of Resistant Stem Cells SR: Resistant Stem Cells S_R => Resistant Cancer Cells C_R
   rate = compartment * Function_for_symmetric_differentiation_of_SR(p_2, gamma_S, Resistant_Stem_Cells_S_R)
   GO:0098724
10. Gompertzian growth of Cancer Cells C: (nothing) => Cancer Cells C
   rate = compartment * Function_for_Gompertzian_growth_of_C(gamma_C, m_C, K_tumor, Cancer_Cells_C, r_1)
   GO:0040007
11. natural death of Cancer Cells C: Cancer Cells C => (nothing)
   rate = compartment * Function_for_natural_death_of_C(delta_C, Cancer_Cells_C)
12. mutation of Cancer Cells C: Cancer Cells C => Resistant Cancer Cells C_R
   rate = compartment * Function_of_mutation_of_C(m_C, gamma_C, Cancer_Cells_C)
13. Gompertzian growth of Resistant Cancer Cells CR: (nothing) => Resistant Cancer Cells C_R
   rate = compartment * Function_of_Gompertzian_growth_of_CR(gamma_C, Resistant_Cancer_Cells_C_R, K_tumor, r_2)
   GO:0040007
14. natural death of Resistant Cancer Cells CR: Resistant Cancer Cells C_R => (nothing)
   rate = compartment * Function_of_natural_death_of_CR(delta_CR, Resistant_Cancer_Cells_C_R)
15. Activation of M1: (nothing) => M1-Tumor Associated Macrophages
   modifiers: Cancer Cells C (raises the rate), Resistant Cancer Cells C_R (raises the rate)
   rate = compartment * Function_of_activation_of_M1(gamma_M1, M1_Tumor_Associated_Macrophages, Cancer_Cells_C, Resistant_Cancer_Cells_C_R, lambda_M1)
   GO:0042116
16. Activation of M2: (nothing) => M2-Tumor Associated Macrophages
   modifiers: Cancer Cells C (raises the rate), Resistant Cancer Cells C_R (raises the rate)
   rate = compartment * Function_of_activation_of_M2(gamma_M2, M2_Tumor_Associated_Macrophages, Cancer_Cells_C, Resistant_Cancer_Cells_C_R, lambda_M2)
   GO:0042116
17. natural death of M1: M1-Tumor Associated Macrophages => (nothing)
   rate = compartment * Function_of_natural_death_of_M1(delta_M1, M1_Tumor_Associated_Macrophages)
18. natural death of M2: M2-Tumor Associated Macrophages => (nothing)
   rate = compartment * Function_of_natural_death_of_M2(delta_M2, M2_Tumor_Associated_Macrophages)
19. Activation of T_H1: (nothing) => Type I T-helper Cell T_H1
   modifier: M1-Tumor Associated Macrophages (raises the rate)
   rate = compartment * Function_of_activation_of_T_H1(lambda_Th1, Type_I_T_helper_Cell_T_H1, M1_Tumor_Associated_Macrophages, gamma_Th1)
   GO:0042110, GO:0035711, GO:0045063
20. Activation of T_H2: (nothing) => Type II T-helper cells T_H2
   modifier: M2-Tumor Associated Macrophages (raises the rate)
   rate = compartment * Function_of_activation_of_T_H2(lambda_Th2, Type_II_T_helper_cells_T_H2, M2_Tumor_Associated_Macrophages, gamma_Th2)
   GO:0045064, GO:0035712, GO:2000569
21. natural death of T_H1: Type I T-helper Cell T_H1 => (nothing)
   rate = compartment * Function_of_natural_death_of_T_H1(delta_Th1, Type_I_T_helper_Cell_T_H1)
22. natural death of T_H2: Type II T-helper cells T_H2 => (nothing)
   rate = compartment * Function_of_natural_death_of_T_H2(delta_Th2, Type_II_T_helper_cells_T_H2)
23. Activation of T_C; Cancer: (nothing) => Cytotoxic T-Cells T_C
   modifiers: Cancer Cells C (raises the rate), Resistant Cancer Cells C_R (raises the rate)
   rate = compartment * Function_of_Activation_of_T_C_Cancer(gamma_Tc, Cytotoxic_T_Cells_T_C, Cancer_Cells_C, Resistant_Cancer_Cells_C_R, lambda_Tc1)
   GO:0042110
24. Activation of T_C; T_H1: (nothing) => Cytotoxic T-Cells T_C
   modifier: Type I T-helper Cell T_H1 (raises the rate)
   rate = compartment * Function_of_Acitvation_of_T_C__T_H1(gamma_Tc, Cytotoxic_T_Cells_T_C, Type_I_T_helper_Cell_T_H1, lambda_Tc4)
   GO:0042110
25. Inhibition of T_C: Cytotoxic T-Cells T_C => (nothing)
   modifiers: Cancer Stem Cells S (raises the rate), Resistant Stem Cells S_R (raises the rate)
   rate = compartment * Function_of_inhibition_of_T_C(myu_TcS, Cytotoxic_T_Cells_T_C, Cancer_Stem_Cells_S, Resistant_Stem_Cells_S_R, lambda_Tc2)
26. natural death of T_C: Cytotoxic T-Cells T_C => (nothing)
   rate = compartment * Function_of_natural_death_of_T_C(delta_Tc, Cytotoxic_T_Cells_T_C)
27. Elimination of T_C by T_reg: Cytotoxic T-Cells T_C => (nothing)
   modifier: Regulatory T-Cells T_reg (raises the rate)
   rate = compartment * Function_of_Elimination_of_T_C_by_T_reg(myu_TcTreg, Cytotoxic_T_Cells_T_C, Regulatory_T_Cells_T_reg, lambda_Tc3)
28. Activation of T_reg: (nothing) => Regulatory T-Cells T_reg
   modifier: M2-Tumor Associated Macrophages (raises the rate)
   rate = compartment * Function_of_Activation_of_T_reg(gamma_Treg, Regulatory_T_Cells_T_reg, M2_Tumor_Associated_Macrophages, lambda_Treg2)
   GO:0042110
29. natural death of T_reg: Regulatory T-Cells T_reg => (nothing)
   rate = compartment * Function_of_natural_death_of_T_reg(delta_Treg, Regulatory_T_Cells_T_reg)
30. Production of IL2; T_H1: (nothing) => Cytokine IL2
   modifier: Type I T-helper Cell T_H1 (raises the rate)
   rate = compartment * Function_of_Production_of_IL2(beta_Th1CK3, Type_I_T_helper_Cell_T_H1)
   GO:0032623, GO:0032663
31. Degradation of IL2: Cytokine IL2 => (nothing)
   rate = compartment * Function_of_Degradation_of_IL2(delta_Ck3, Cytokine_IL2)
32. Positive feedback from IL2 to T_H1: (nothing) => Type I T-helper Cell T_H1
   modifier: Cytokine IL2 (raises the rate)
   rate = compartment * Function_of_Positive_Feedback_from_IL2_to_TH1(myu_Th1Ck3, Cytokine_IL2, Type_I_T_helper_Cell_T_H1, k9)
   GO:0052131
33. Production of IFN_gamma; T_H1: (nothing) => Interferon_gamma
   modifier: Type I T-helper Cell T_H1 (raises the rate)
   rate = compartment * Function_of_Production_of_IFN_gamma__T_H1(beta_Th1CK2, Type_I_T_helper_Cell_T_H1)
   GO:0032649, GO:0032609
34. Production of IFN_gamma; T_C: (nothing) => Interferon_gamma
   modifier: Cytotoxic T-Cells T_C (raises the rate)
   rate = compartment * Function_of_Production_of_IFN_gamma__T_C(beta_Tc, Cytotoxic_T_Cells_T_C)
   GO:0032649, GO:0032609
35. Degradation of IFN_gamma: Interferon_gamma => (nothing)
   rate = compartment * Function_of_Degradation_of_IFN_gamma(delta_Ck2, Interferon_gamma)
36. Activation of M1; IFN_gamma: (nothing) => M1-Tumor Associated Macrophages
   modifier: Interferon_gamma (raises the rate)
   rate = compartment * Function_of_Activation_of_M1__IFN_gamma(myu_M1Ck2, M1_Tumor_Associated_Macrophages, Interferon_gamma, k7)
   GO:0042116, GO:0034341
37. Negative feedback on S; IFN_gamma: Cancer Stem Cells S => (nothing)
   modifier: Interferon_gamma (raises the rate)
   rate = compartment * Function_of_Negative_feedback_on_S__IFN_gamma(myu_S, Cancer_Stem_Cells_S, Interferon_gamma, k1)
   GO:0050919, GO:0034341
38. Negative feedback on SR; IFN_gamma: Resistant Stem Cells S_R => (nothing)
   modifier: Interferon_gamma (raises the rate)
   rate = compartment * Function_of_Negative_feedback_on_SR__IFN_gamma(myu_SR, Resistant_Stem_Cells_S_R, Interferon_gamma, k2)
   GO:0050919, GO:0034341
39. Negative feedback on C; IFN_gamma: Cancer Cells C => (nothing)
   modifier: Interferon_gamma (raises the rate)
   rate = compartment * Function_of_Negative_feedback_on_C__IFN_gamma(myu_C2, Cancer_Cells_C, Interferon_gamma, k4)
   GO:0034341, GO:0050919
40. Negative feedback on CR; IFN_gamma: Resistant Cancer Cells C_R => (nothing)
   modifier: Interferon_gamma (raises the rate)
   rate = compartment * Function_of_Negative_feedback_on_CR__IFN_gamma(myu_C2, Resistant_Cancer_Cells_C_R, Interferon_gamma, k6)
   GO:0050919, GO:0034341
41. Production of IL10; M2: (nothing) => Cytokine IL10
   modifier: M2-Tumor Associated Macrophages (raises the rate)
   rate = compartment * Function_of_Production_of_IL10__M2(beta_M2, M2_Tumor_Associated_Macrophages)
   GO:0035745, GO:0032613
42. Production of IL10; Treg: (nothing) => Cytokine IL10
   modifier: Regulatory T-Cells T_reg (raises the rate)
   rate = compartment * Function_of_Production_of_IL10__Treg(beta_Treg, Regulatory_T_Cells_T_reg)
   GO:0032613
43. Production of IL10; T_H2: (nothing) => Cytokine IL10
   modifier: Type II T-helper cells T_H2 (raises the rate)
   rate = compartment * Function_of_Production_of_IL10__T_H2(beta_Th2, Type_II_T_helper_cells_T_H2)
   GO:0032613
44. Degradation of IL10: Cytokine IL10 => (nothing)
   rate = compartment * Function_of_Degradation_of_IL10(delta_Ck1, Cytokine_IL10)
45. Positive feedback on Treg; IL10: (nothing) => Regulatory T-Cells T_reg
   modifier: Cytokine IL10 (raises the rate)
   rate = compartment * Function_of_Positive_feedback_on_Treg__IL10(Cytokine_IL10, myu_TregCk1, Regulatory_T_Cells_T_reg, k11)
   GO:0052131
46. Inhibition on T_H1; IL10: Type I T-helper Cell T_H1 => (nothing)
   modifier: Cytokine IL10 (raises the rate)
   rate = compartment * Function_for_inhibition_on_T_H1__IL10(myu_Th1Ck1, Cytokine_IL10, Type_I_T_helper_Cell_T_H1, k8)
47. Positive feedback on M2; IL10: (nothing) => M2-Tumor Associated Macrophages
   modifier: Cytokine IL10 (raises the rate)
   rate = compartment * Function_of_Positive_feedback_on_M2__IL10(myu_M2Ck1, M2_Tumor_Associated_Macrophages, Cytokine_IL10, k10)
   GO:0052131
48. Proliferation on Cancer Cells C; IL10: (nothing) => Cancer Cells C
   modifier: Cytokine IL10 (raises the rate)
   rate = compartment * Function_of_Proliferation_on_C__IL10(myu_C1, Cancer_Cells_C, Cytokine_IL10, k3)
   GO:0040007
49. Proliferation on Resistant Cancer Cells CR; IL10: (nothing) => Resistant Cancer Cells C_R
   modifier: Cytokine IL10 (raises the rate)
   rate = compartment * Function_of_Proliferation_CR__IL10(myu_C1, Resistant_Cancer_Cells_C_R, Cytokine_IL10, k5)
   GO:0040007
50. Elimination of Cancer Stem Cells S: Cancer Stem Cells S => (nothing)
   modifier: Cytotoxic T-Cells T_C (raises the rate)
   rate = compartment * Function_of_Elimination_of_Cancer_Stem_Cells_S(tck, Cancer_Stem_Cells_S, Cytotoxic_T_Cells_T_C, ktc1)
51. Elimination of Resistant Stem Cells SR: Resistant Stem Cells S_R => (nothing)
   modifier: Cytotoxic T-Cells T_C (raises the rate)
   rate = compartment * Function_of_Elimination_of_Resistant_Stem_Cells_SR(tck, Resistant_Stem_Cells_S_R, Cytotoxic_T_Cells_T_C, ktc2)
52. Elimination of Cancer Cells C: Cancer Cells C => (nothing)
   modifier: Cytotoxic T-Cells T_C (raises the rate)
   rate = compartment * Function_of_Elimination_of_Cancer_Cells_C(tck, Cancer_Cells_C, Cytotoxic_T_Cells_T_C, ktc3)
53. Elimination of Resistant Cancer Cells CR: Resistant Cancer Cells C_R => (nothing)
   modifier: Cytotoxic T-Cells T_C (raises the rate)
   rate = compartment * Function_of_Elimination_of_Resistant_Cancer_Cells_CR(tck, Resistant_Cancer_Cells_C_R, Cytotoxic_T_Cells_T_C, ktc4)

Rules and equations
- _100000_SR = 100000 * Resistant_Stem_Cells_S_R

Functions
- Function_for_Growth_of_S(gamma_S, p_1, p_2, S) = gamma_S * (1 - p_1 - p_2) * S
- Function_for_natural_death_of_S(delta_S, S) = delta_S * S
- Function_for_mutation_of_S(gamma_S, m_S, p_1, p2, S) = gamma_S * m_S * (1 - p_1 / 2 - p2) * S
- Function_for_asymmetric_differentiation_of_S(gamma_S, p_1, S) = gamma_S * p_1 * S
- Function_for_symmetric_differentiation_of_S(p_2, gamma_S, S) = p_2 * gamma_S * S
- Function_for_growth_of_SR(gamma_S, p_1, p_2, S_R) = gamma_S * (1 - p_1 - p_2) * S_R
- Function_for_natural_death_of_SR(delta_S, S_R) = delta_S * S_R
- Function_for_asymmetric_differentiation_of_SR(p_1, gamma_S, S_R) = p_1 * gamma_S * S_R
- Function_for_symmetric_differentiation_of_SR(p_2, gamma_S, S_R) = p_2 * gamma_S * S_R
- Function_for_Gompertzian_growth_of_C(gamma_C, m_C, K_tumor, C, r_1) = gamma_C * (1 - m_C) * ln(0.5 * K_tumor / (C + r_1))
- Function_for_natural_death_of_C(delta_C, C) = delta_C * C
- Function_of_mutation_of_C(m_C, gamma_C, C) = m_C * gamma_C * C
- Function_of_Gompertzian_growth_of_CR(gamma_C, C_R, K_tumor, r_2) = gamma_C * C_R * ln(0.5 * K_tumor / (C_R + r_2))
- Function_of_natural_death_of_CR(delta_CR, C_R) = delta_CR * C_R
- Function_of_activation_of_M1(gamma_M1, M_1, C, C_R, lambda_M1) = gamma_M1 * M_1 * (C + C_R) / (M_1 + lambda_M1)
- Function_of_activation_of_M2(gamma_M2, M_2, C, C_R, lambda_M2) = gamma_M2 * M_2 * (C + C_R) / (M_2 + lambda_M2)
- Function_of_activation_of_T_H1(lambda_TH1, T_H1, M_1, gamma_TH1) = gamma_TH1 * T_H1 * M_1 / (lambda_TH1 + T_H1)
- Function_of_activation_of_T_H2(lambda_TH2, T_H2, M_2, gamma_TH2) = gamma_TH2 * T_H2 * M_2 / (lambda_TH2 + T_H2)
- Function_of_natural_death_of_M1(delta_M1, M_1) = delta_M1 * M_1
- Function_of_natural_death_of_M2(delta_M2, M_2) = delta_M2 * M_2
- Function_of_natural_death_of_T_H1(delta_TH1, T_H1) = delta_TH1 * T_H1
- Function_of_natural_death_of_T_H2(delta_TH2, T_H2) = delta_TH2 * T_H2
- Function_of_Activation_of_T_C_Cancer(gamma_Tc, T_C, C, C_R, lambda_Tc1) = gamma_Tc * T_C * (C + C_R) / (T_C + lambda_Tc1)
- Function_of_Acitvation_of_T_C__T_H1(gamma_Tc, T_C, T_H1, lambda_Tc4) = gamma_Tc * T_C * T_H1 / (T_C + lambda_Tc4)
- Function_of_Elimination_of_T_C_by_T_reg(myu_TcTreg, T_C, T_reg, lambda_Tc3) = myu_TcTreg * T_C * T_reg / (lambda_Tc3 + T_reg)
- Function_of_inhibition_of_T_C(myu_TcS, T_C, S, S_R, lambda_Tc2) = myu_TcS * T_C * (S + S_R) / (T_C + lambda_Tc2)
- Function_of_natural_death_of_T_C(delta_Tc, T_C) = delta_Tc * T_C
- Function_of_Activation_of_T_reg(gamma_Treg, T_reg, M_2, lambda_Treg2) = gamma_Treg * T_reg * M_2 / (T_reg + lambda_Treg2)
- Function_of_natural_death_of_T_reg(delta_Treg, T_reg) = delta_Treg * T_reg
- Function_of_Production_of_IL2(beta_ThiCK3, T_H1) = beta_ThiCK3 * T_H1
- Function_of_Degradation_of_IL2(delta_Ck3, IL2) = delta_Ck3 * IL2
- Function_of_Positive_Feedback_from_IL2_to_TH1(myu_Th1Ck3, IL2, T_H1, k9) = myu_Th1Ck3 * IL2 * T_H1 / (IL2 + k9)
- Function_of_Production_of_IFN_gamma__T_C(beta_Tc, T_C) = beta_Tc * T_C
- Function_of_Production_of_IFN_gamma__T_H1(beta_Th1CK2, T_H1) = beta_Th1CK2 * T_H1
- Function_of_Degradation_of_IFN_gamma(delta_Ck2, IFN_gamma) = delta_Ck2 * IFN_gamma
- Function_of_Activation_of_M1__IFN_gamma(myu_M1Ck2, M_1, IFN_gamma, k7) = myu_M1Ck2 * M_1 * IFN_gamma / (IFN_gamma + k7)
- Function_of_Negative_feedback_on_C__IFN_gamma(myu_C2, C, IFN_gamma, k4) = myu_C2 * C * IFN_gamma / (IFN_gamma + k4)
- Function_of_Negative_feedback_on_CR__IFN_gamma(myu_C2, C_R, IFN_gamma, k6) = myu_C2 * C_R * IFN_gamma / (IFN_gamma + k6)
- Function_of_Negative_feedback_on_S__IFN_gamma(myu_S, S, IFN_gamma, k1) = myu_S * S * IFN_gamma / (IFN_gamma + k1)
- Function_of_Negative_feedback_on_SR__IFN_gamma(myu_SR, S_R, IFN_gamma, k2) = myu_SR * S_R * IFN_gamma / (IFN_gamma + k2)
- Function_of_Production_of_IL10__M2(beta_M2, M_2) = beta_M2 * M_2
- Function_of_Production_of_IL10__Treg(beta_Treg, T_reg) = beta_Treg * T_reg
- Function_of_Production_of_IL10__T_H2(beta_Th2, T_H2) = beta_Th2 * T_H2
- Function_of_Degradation_of_IL10(delta_Ck1, IL10) = delta_Ck1 * IL10
- Function_of_Proliferation_on_C__IL10(myu_C1, C, IL10, k3) = myu_C1 * C * IL10 / (IL10 + k3)
- Function_of_Proliferation_CR__IL10(myu_C1, C_R, IL10, k5) = myu_C1 * C_R * IL10 / (IL10 + k5)
- Function_of_Positive_feedback_on_M2__IL10(myu_M2Ck1, M2, IL10, k10) = myu_M2Ck1 * M2 * IL10 / (IL10 + k10)
- Function_of_Positive_feedback_on_Treg__IL10(IL10, myu_TregCk1, T_reg, k11) = myu_TregCk1 * IL10 * T_reg / (T_reg + k11)
- Function_for_inhibition_on_T_H1__IL10(myu_Th1Ck1, IL10, T_H1, k8) = myu_Th1Ck1 * IL10 * T_H1 / (IL10 + k8)
- Function_of_Elimination_of_Cancer_Stem_Cells_S(tck, S, T_C, ktc1) = tck * S * T_C / (ktc1 + T_C)
- Function_of_Elimination_of_Cancer_Cells_C(tck, C, T_C, ktc3) = tck * C * T_C / (ktc3 + T_C)
- Function_of_Elimination_of_Resistant_Cancer_Cells_CR(tck, C_R, T_C, ktc4) = tck * C_R * T_C / (ktc4 + T_C)
- Function_of_Elimination_of_Resistant_Stem_Cells_SR(tck, S_R, T_C, ktc2) = tck * S_R * T_C / (ktc2 + T_C)

Parameters
gamma_C = 0.1282 1/d; gamma_CR = 0.1282 1/d; gamma_M1 = 0.7 1/d; gamma_M2 = 0.01 1/d; gamma_S = 0.15 1/d; gamma_Th1 = 2 1/d; gamma_Th2 = 2 2/d; gamma_Tc = 1 1/d; gamma_Treg = 0.3 1/d; delta_C = 0.8055 1/d; delta_CR = 5.37e-05 1/d; delta_M1 = 1.02 1/d
delta_M2 = 0.05 1/d; delta_S = 2e-07 1/d; delta_Tc = 5.2939 1/d; delta_Th1 = 2 1/d; delta_Th2 = 2 1/d; delta_Treg = 1 1/d; m_C = 0.01; m_S = 4e-07; p_1 = 0.2; p_2 = 0.05; r_1 = 0.0001; r_2 = 1e-05
K_tumor = 2e+10; lambda_M1 = 1e+08 1/ml; lambda_M2 = 1e+06 1/ml; lambda_Th1 = 100000 1/ml; lambda_Th2 = 100000 1/ml; lambda_Tc1 = 100000 1/ml; lambda_Tc2 = 500000 1/ml; lambda_Tc3 = 5e+10 1/ml; lambda_Tc4 = 100000 1/ml; lambda_Treg2 = 1e+07 1/ml; myu_TcS = 1e-10 1/d; myu_TcTreg = 1.5e-05 1/d
myu_Th1Ck3 = 0.1245 1/d; k9 = 0.001 1/ml; beta_Th1CK3 = 1e-08 1/d; delta_Ck3 = 8.66434 1/d; myu_S = 0.17 1/d; myu_SR = 0.18 1/d; myu_C2 = 0.9 1/d; myu_M1Ck2 = 0.01 1/d; beta_Th1CK2 = 1e-07 1/d; beta_Tc = 1e-08 1/d; delta_Ck2 = 6.1212 1/d; k1 = 10 1/ml
k2 = 10 1/ml; k3 = 2.0531 1/ml; k4 = 3.02 1/ml; k5 = 6.7979 1/ml; k6 = 6.9937 1/ml; k7 = 0.2 1/ml; k8 = 0.01 1/ml; k10 = 0.01 1/ml; k11 = 0.001 1/ml; beta_M2 = 1e-15 1/d; beta_Treg = 1e-10 1/d; beta_Th2 = 1e-09 1/d
delta_Ck1 = 19.757 1/d; myu_TregCk1 = 1e-07 1/d; myu_Th1Ck1 = 1e-09 1/d; myu_M2Ck1 = 0.01 1/d; myu_C1 = 0.75 1/d; ktc1 = 1e+09 1/ml; ktc2 = 1e+08 1/ml; ktc3 = 1e+09 1/ml; ktc4 = 1e+09 1/ml; tck = 0.1 1/d